Pathway figure: Proposed schematic representation of the immune response to MERS-CoV infection and how the invading virus is processed during an infection
Paper: Middle East Respiratory Syndrome Coronavirus (MERS-CoV): Infection, Immunological Response, and Vaccine Development. Ayman Mubarak, et al. J Immunol Res. 2019;2019:6491738. PMC6476043, Figure 1
Candidate Homo sapiens genes, from OCR of the figure and alias matching: IL2, IL6, IL21, IL4, IL10, CXCL10, TLR4, MYD88, TRAF6, TRAF3, IRF3, IRF7, TLR3

Caption: The proposed schematic representation of the immune response to MERS-CoV infection and how the invading virus is processed during an infection. (1) MERS-CoV infects macrophages through DPP4 binding, and then macrophages present MERS-CoV antigens to Th0 cells. This process leads to T cell activation and differentiation, including the production of cytokines associated with the different T cell subsets (i.e., Th1, Th2, and Th17), followed by a massive release of cytokines for immune response amplification. The continued production of these mediators due to viral persistence has a negative effect on Th0, NK, and CD8 T cell activation by inhibiting IL12 and IFN-γ production. However, CD8 T cells produce very effective mediators, such as IFN-γ and granzyme, to clear MERS-CoV. It is still unclear whether long-term or short-term protective antibodies are produced during neutralizing antibody production against MERS-CoV. (2) Attachment of MERS-CoV to DPP4 on the host cell through S protein leads to the appearance of genomic RNA in the cytoplasm. An immune response to dsRNA can be partially generated during MERS-CoV replication. TLR-3 sensitized by dsRNA and cascades of signaling pathways (IRFs and NF-κB activation via TRAF3 and TRAF6, respectively) are activated to produce type I IFNs and proinflammatory cytokines. The production of type I IFNs is important to enhance the release of antiviral proteins for the protection of uninfected cells. Sometimes, accessory proteins of MERS-CoV can interfere with TLR-3 signaling and bind the dsRNA of MERS-CoV during replication to prevent TLR-3 activation and evade the immune response. TLR-4 might recognize S protein and lead to the activation of proinflammatory cytokines through the MyD88-dependent signaling pathway. Virus-cell interactions lead to strong production of immune mediators. The secretion of large quantities of chemokines and cytokines (MCP-1, IL10, and CXCL10) is promoted in infected cells in response to MERS-CoV infection. These chemokines and cytokines in turn recruit lymphocytes and leukocytes to the site of infection. Red arrows refer to inhibitory effects. Black arrows refer to activating effects.
